MNXR178557: malonyltransferase

Reaction: malonyl-CoA + ATP + 3-glc, 28-glc medicagenic acid = diphosphate + 3-glc, 28-glc-malonyl medicagenic acid + CoA + AMP
Not balanced or not checked.
Compounds:
- malonyl-CoA (MNXM1106093; chebi:57384), C24H33N7O19P3S, charge -5, SMILES CC(C)(COP(=O)([O-])OP(=O)([O-])OC[C@H]1O[C@@H](N2C=NC3=C2N=CN=C3N)[C@H](O)[C@@H]1OP(=O)([O-])[O-])[C@@H](O)C(=O)NCCC(=O)NCCSC(=O)CC(=O)[O-]
- ATP (MNXM3; chebi:30616), C10H12N5O13P3, charge -4, SMILES NC1=NC=NC2=C1N=CN2[C@@H]1O[C@H](COP(=O)([O-])OP(=O)([O-])OP(=O)([O-])[O-])[C@@H](O)[C@H]1O
- 3-glc, 28-glc medicagenic acid (MNXM484197; seedM:cpd28846)
- diphosphate (MNXM11; chebi:33019), HO7P2, charge -3, SMILES [H]OP(=O)([O-])OP(=O)([O-])[O-]
- 3-glc, 28-glc-malonyl medicagenic acid (MNXM484198; seedM:cpd28847)
- CoA (MNXM727276; chebi:57287), C21H32N7O16P3S, charge -4, SMILES CC(C)(COP(=O)([O-])OP(=O)([O-])OC[C@H]1O[C@@H](N2C=NC3=C2N=CN=C3N)[C@H](O)[C@@H]1OP(=O)([O-])[O-])[C@@H](O)C(=O)NCCC(=O)NCCS
- AMP (MNXM728294; chebi:456215), C10H12N5O7P, charge -2, SMILES NC1=NC=NC2=C1N=CN2[C@@H]1O[C@H](COP(=O)([O-])[O-])[C@@H](O)[C@H]1O
EC numbers: 2.3.1.-

The same reaction in each source database:
- ModelSEED rxn28837 (malonyltransferase; RXN2GG-5989.c): ATP + Malonyl-CoA + 3-glc, 28-glc medicagenic acid = CoA + PPi + AMP + 3-glc, 28-glc-malonyl medicagenic acid
